Reaction: 2 decanoyl-CoA + 6 dodecanoyl-CoA + 10 tetradecanoyl-CoA + 5 octadecanoyl-CoA + 27 hexadecanoyl-CoA + 24 (9Z)-octadecenoyl-CoA + 17 hexadecenoyl-CoA + 9 Octadecynoyl-CoA + 1-Acyl-sn-glycerol-3-phosphocholine, yeast-specific = Lecithin + 100 CoA
Not balanced or not checked.
Compounds:
- decanoyl-CoA (MNXM1092836; chebi:61430), C31H50N7O17P3S, charge -4, SMILES CCCCCCCCCC(=O)SCCNC(=O)CCNC(=O)[C@H](O)C(C)(C)COP(=O)([O-])OP(=O)([O-])OC[C@H]1O[C@@H](N2C=NC3=C2N=CN=C3N)[C@H](O)[C@@H]1OP(=O)([O-])[O-]
- dodecanoyl-CoA (MNXM1092909; chebi:57375), C33H54N7O17P3S, charge -4, SMILES CCCCCCCCCCCC(=O)SCCNC(=O)CCNC(=O)[C@H](O)C(C)(C)COP(=O)([O-])OP(=O)([O-])OC[C@H]1O[C@@H](N2C=NC3=C2N=CN=C3N)[C@H](O)[C@@H]1OP(=O)([O-])[O-]
- tetradecanoyl-CoA (MNXM1104283; chebi:57385), C35H58N7O17P3S, charge -4, SMILES CCCCCCCCCCCCCC(=O)SCCNC(=O)CCNC(=O)[C@H](O)C(C)(C)COP(=O)([O-])OP(=O)([O-])OC[C@H]1O[C@@H](N2C=NC3=C2N=CN=C3N)[C@H](O)[C@@H]1OP(=O)([O-])[O-]
- octadecanoyl-CoA (MNXM1104352; chebi:57394), C39H66N7O17P3S, charge -4, SMILES CCCCCCCCCCCCCCCCCC(=O)SCCNC(=O)CCNC(=O)[C@H](O)C(C)(C)COP(=O)([O-])OP(=O)([O-])OC[C@H]1O[C@@H](N2C=NC3=C2N=CN=C3N)[C@H](O)[C@@H]1OP(=O)([O-])[O-]
- hexadecanoyl-CoA (MNXM1106160; chebi:57379), C37H62N7O17P3S, charge -4, SMILES CCCCCCCCCCCCCCCC(=O)SCCNC(=O)CCNC(=O)[C@H](O)C(C)(C)COP(=O)([O-])OP(=O)([O-])OC[C@H]1O[C@@H](N2C=NC3=C2N=CN=C3N)[C@H](O)[C@@H]1OP(=O)([O-])[O-]
- (9Z)-octadecenoyl-CoA (MNXM1364155; chebi:57387), C39H64N7O17P3S, charge -4, SMILES CCCCCCCC/C=C\CCCCCCCC(=O)SCCNC(=O)CCNC(=O)[C@H](O)C(C)(C)COP(=O)([O-])OP(=O)([O-])OC[C@H]1O[C@@H](N2C=NC3=C2N=CN=C3N)[C@H](O)[C@@H]1OP(=O)([O-])[O-]
- hexadecenoyl-CoA (MNXM56353; chebi:24549)
- Octadecynoyl-CoA (MNXM90369; seedM:cpd15272)
- 1-Acyl-sn-glycerol-3-phosphocholine, yeast-specific (MNXM9585; seedM:cpd16871)
- Lecithin (MNXM1107699; seedM:cpd11624), C10H18NO8P*2, charge 0, SMILES [*]C(=O)OCC(COP(=O)([O-])OCC[N+](C)(C)C)OC([*])=O
- CoA (MNXM727276; chebi:57287), C21H32N7O16P3S, charge -4, SMILES CC(C)(COP(=O)([O-])OP(=O)([O-])OC[C@H]1O[C@@H](N2C=NC3=C2N=CN=C3N)[C@H](O)[C@@H]1OP(=O)([O-])[O-])[C@@H](O)C(=O)NCCC(=O)NCCS

The same reaction in each source database:
- ModelSEED: 0.27 Palmitoyl-CoA + 0.05 strcoa + 0.06 Lauroyl-CoA + 0.1 Myristoyl-CoA + 0.02 Decanoyl-CoA + 0.17 Hexadecenoyl-CoA + 0.09 Octadecynoyl-CoA + 0.24 Octadecenoyl-CoA + 0.01 1-Acyl-sn-glycerol-3-phosphocholine, yeast-specific = CoA + 0.01 Lecithin

Names: Lyso-phosphatidylcholine acyltransferase acyltransferase, yeast-specific; LPCAT_SC

Source identifiers: ModelSEED rxn13342
MetaNetX MNXR144846
